Curated chemical-gene interactions, Comparative Toxicogenomics Database
Organism: Homo sapiens

The compound results in increased expression of mRNA:
- B4GALT1, BBC3, BIRC3, CCL2, CCL20, CXCL1, CXCL2, EDN1, NFKBIE, OLR1, PDGFB, PLAU, PRKAG2, TAP1, TNFAIP3, TNFRSF9, VCAM1 (PMID 35724838)
- BAX, BID, CASP3, CASP8, CASP9, FAS, FASLG (PMID 24563380)
- DUSP10 (PMID 29165873)
- EGLN1 (PMID 21134392)

The compound results in decreased expression of protein:
- CDH2, CTNNB1, MMP2, MMP7, MMP9, MYC, PCNA, SNAI1, VIM (PMID 35917943)
- BCL2, BIRC5, CCNE1, XIAP (PMID 23845849)
- CCNA2, CCND1, CDK2, CDK4 (PMID 18619950)
- HDAC1, HIF1A, MTA1, PECAM1 (PMID 28651835)
- ACTA2, KEAP1 (PMID 29355602)
- TGFB1, VEGFA (PMID 21134392)

The compound results in decreased expression of mRNA:
- GCLC, GCLM, HMOX1, KEAP1, MAFG, NQO1, SLC3A2, SQSTM1, SRXN1, TRIB3, TXNRD1, ZFAND2A (PMID 35724838)
- ACTA2, COL1A1, COL1A2, COL3A1 (PMID 29355602)
- CYP1A2, CYP2C9, CYP3A4 (PMID 19041297)
- FLT1, KDR, MTA1 (PMID 28651835)
- MMP7 (PMID 19426720)
- VEGFA (PMID 21134392)

The compound results in increased expression of protein:
- GCLC, GCLM, NQO1, SQSTM1 (PMID 29355602)
- BID, FAS, FASLG (PMID 24563380)
- DDIT3, SRXN1, TNFAIP3 (PMID 35724838)
- BAD, CDH1 (PMID 35917943)
- DUSP10, HMOX1 (PMID 29165873)
- BAX (PMID 23845849)
- CDKN1A (PMID 18619950)
- EGLN1 (PMID 21134392)
- EGLN3 (PMID 27297870)

The compound results in increased activity of protein:
- CASP3, CASP8, CASP9 (PMID 19097688)

The compound results in increased cleavage of protein:
- CASP3, PARP1 (PMID 35917943)

The compound results in decreased phosphorylation of protein:
- GSK3B (PMID 35917943)
- RB1 (PMID 18619950)

The compound affects the folding of protein:
- BAX (PMID 19097688)

The compound results in increased expression of protein modified form:
- HIF1A (PMID 21134392)

The compound results in decreased activity of protein:
- STAT3 (PMID 23845849)

The compound results in increased expression of:
- TP53 (PMID 19097688)

Interactions in context:
- the compound inhibits the reaction [N-acetyl-4-benzoquinoneimine results in increased expression of ACTA2 mRNA] (PMID 29355602)
- the compound inhibits the reaction [N-acetyl-4-benzoquinoneimine results in increased expression of ACTA2 protein] (PMID 29355602)
- the compound inhibits the reaction [Tobacco Smoke Pollution results in increased expression of ACTA2 protein] (PMID 31128153)
- IL6 protein promotes the reaction [the compound inhibits the reaction [Tobacco Smoke Pollution results in increased expression of ACTA2 protein]] (PMID 31128153)
- the compound inhibits the reaction [cobaltous chloride results in increased expression of ATF2 protein modified form] (PMID 29165873)
- DUSP10 protein promotes the reaction [the compound inhibits the reaction [cobaltous chloride results in increased expression of ATF2 protein modified form]] (PMID 29165873)
- [the compound co-treated with Cisplatin] results in increased expression of BAX mRNA (PMID 24563380)
- the compound promotes the reaction [Cisplatin results in increased expression of BAX protein] (PMID 24563380)
- Fluorouracil promotes the reaction [the compound affects the folding of BAX protein] (PMID 19097688)
- [the compound co-treated with Cisplatin] results in decreased expression of BCL2 mRNA (PMID 24563380)
- [the compound co-treated with Cisplatin] results in increased expression of BID mRNA (PMID 24563380)
- [the compound co-treated with TNF protein] results in decreased expression of BIRC3 mRNA (PMID 35724838)
- [the compound co-treated with Cisplatin] results in increased expression of CASP3 mRNA (PMID 24563380)
- CASP8 affects the reaction [Fluorouracil promotes the reaction [the compound results in increased activity of CASP3 protein]] (PMID 19097688)
- Fluorouracil promotes the reaction [the compound results in increased activity of CASP3 protein] (PMID 19097688)
- [the compound co-treated with Cisplatin] results in increased expression of CASP8 mRNA (PMID 24563380)
- CASP8 affects the reaction [Fluorouracil promotes the reaction [the compound results in increased activity of CASP9 protein]] (PMID 19097688)
- CASP8 results in increased susceptibility to [the compound co-treated with Fluorouracil] (PMID 19097688)
- Fluorouracil promotes the reaction [the compound results in increased activity of CASP8 protein] (PMID 19097688)
- [the compound co-treated with Cisplatin] results in increased expression of CASP9 mRNA (PMID 24563380)
- Fluorouracil promotes the reaction [the compound results in increased activity of CASP9 protein] (PMID 19097688)
- the compound inhibits the reaction [CCNA2 protein binds to CDK2 protein] (PMID 18619950)
- the compound inhibits the reaction [CCND1 protein binds to CDK4 protein] (PMID 18619950)
- the compound inhibits the reaction [Tobacco Smoke Pollution results in decreased expression of CDH1 protein] (PMID 31128153)
- IL6 protein promotes the reaction [the compound inhibits the reaction [Tobacco Smoke Pollution results in decreased expression of CDH1 protein]] (PMID 31128153)
- the compound inhibits the reaction [Tobacco Smoke Pollution results in increased expression of CDH2 protein] (PMID 31128153)
- IL6 protein promotes the reaction [the compound inhibits the reaction [Tobacco Smoke Pollution results in increased expression of CDH2 protein]] (PMID 31128153)
- the compound inhibits the reaction [N-acetyl-4-benzoquinoneimine results in increased expression of COL1A1 mRNA] (PMID 29355602)
- the compound inhibits the reaction [N-acetyl-4-benzoquinoneimine results in increased expression of COL3A1 mRNA] (PMID 29355602)
- KYA1797K promotes the reaction [the compound results in decreased expression of CTNNB1 protein] (PMID 35917943)
- [the compound co-treated with TNF protein] results in decreased expression of CXCL1 mRNA (PMID 35724838)
- 1H-(1,2,4)oxadiazolo(4,3-a)quinoxalin-1-one inhibits the reaction [the compound results in increased expression of DUSP10 mRNA] (PMID 29165873)
- 1H-(1,2,4)oxadiazolo(4,3-a)quinoxalin-1-one inhibits the reaction [the compound results in increased expression of DUSP10 protein] (PMID 29165873)
- DUSP10 protein promotes the reaction [the compound inhibits the reaction [cobaltous chloride results in increased expression of HIF1A mRNA]] (PMID 29165873)
- HMOX1 protein promotes the reaction [the compound results in increased expression of DUSP10 protein] (PMID 29165873)
- zinc protoporphyrin inhibits the reaction [the compound results in increased expression of DUSP10 mRNA] (PMID 29165873)
- zinc protoporphyrin inhibits the reaction [the compound results in increased expression of DUSP10 protein] (PMID 29165873)
- the compound inhibits the reaction [cobaltous chloride results in increased expression of EDN1 mRNA] (PMID 27297870, 29165873)
- the compound inhibits the reaction [cobaltous chloride results in increased expression of EDN1 protein] (PMID 29165873)
- Vanadates inhibits the reaction [the compound inhibits the reaction [cobaltous chloride results in increased expression of EDN1 mRNA]] (PMID 29165873)
- Vanadates inhibits the reaction [the compound inhibits the reaction [cobaltous chloride results in increased expression of EDN1 protein]] (PMID 29165873)
- EGLN1 mutant form inhibits the reaction [the compound results in decreased expression of HIF1A protein] (PMID 21134392)
- EGLN1 mutant form inhibits the reaction [the compound results in decreased expression of VEGFA protein] (PMID 21134392)
- TGFB1 protein inhibits the reaction [the compound results in increased expression of EGLN1 mRNA] (PMID 21134392)
- TGFB1 protein inhibits the reaction [the compound results in increased expression of EGLN1 protein] (PMID 21134392)
- the compound inhibits the reaction [Tobacco Smoke Pollution results in increased expression of EZH2 protein] (PMID 31128153)
- IL6 protein promotes the reaction [the compound inhibits the reaction [Tobacco Smoke Pollution results in increased expression of EZH2 protein]] (PMID 31128153)
- [the compound co-treated with Cisplatin] promotes the reaction [FAS protein binds to FASLG protein] (PMID 24563380)
- [the compound co-treated with Cisplatin] results in increased expression of FAS mRNA (PMID 24563380)
- [the compound co-treated with Cisplatin] results in increased expression of FAS protein (PMID 24563380)
- the compound promotes the reaction [FAS protein binds to FASLG protein] (PMID 24563380)
- [the compound co-treated with Cisplatin] results in increased expression of FASLG mRNA (PMID 24563380)
- [the compound co-treated with Cisplatin] results in increased expression of FASLG protein (PMID 24563380)
- the compound results in decreased localization of and results in decreased activity of FOS protein (PMID 19426720)
- [the compound co-treated with TNF protein] results in increased expression of GCLC mRNA (PMID 35724838)
- [the compound co-treated with TNF protein] results in increased expression of GCLM mRNA (PMID 35724838)
- [the compound co-treated with benzyloxycarbonylleucyl-leucyl-leucine aldehyde] results in increased ubiquitination of HIF1A protein (PMID 28651835)
- [the compound co-treated with cobaltous chloride] results in increased hydroxylation of HIF1A protein (PMID 27297870)
- the compound inhibits the reaction [cobaltous chloride results in increased expression of HIF1A mRNA] (PMID 27297870, 29165873)
- the compound inhibits the reaction [cobaltous chloride results in increased expression of HIF1A protein] (PMID 29165873)
- the compound inhibits the reaction [HIF1A protein binds to VEGFA promoter] (PMID 21134392)
- the compound results in decreased expression of and affects the localization of HIF1A protein (PMID 28651835)
- the compound results in decreased expression of and results in increased degradation of HIF1A protein (PMID 21134392)
- benzyloxycarbonylleucyl-leucyl-leucine aldehyde inhibits the reaction [the compound results in decreased expression of HIF1A protein] (PMID 28651835)
- benzyloxycarbonylleucyl-leucyl-leucine aldehyde inhibits the reaction [the compound results in increased degradation of HIF1A protein] (PMID 21134392)
- HMOX1 protein affects the reaction [the compound inhibits the reaction [cobaltous chloride results in increased expression of HIF1A mRNA]] (PMID 27297870)
- NFE2L2 protein affects the reaction [the compound inhibits the reaction [cobaltous chloride results in increased expression of HIF1A mRNA]] (PMID 27297870)
- pyrazolanthrone inhibits the reaction [the compound results in decreased expression of HIF1A protein] (PMID 28651835)
- Vanadates inhibits the reaction [the compound inhibits the reaction [cobaltous chloride results in increased expression of HIF1A mRNA]] (PMID 29165873)
- Vanadates inhibits the reaction [the compound inhibits the reaction [cobaltous chloride results in increased expression of HIF1A protein]] (PMID 29165873)
- [the compound co-treated with TNF protein] results in increased expression of HMOX1 mRNA (PMID 35724838)
- the compound inhibits the reaction [Tobacco Smoke Pollution results in increased expression of HOTAIR mRNA] (PMID 31128153)
- IL6 protein promotes the reaction [the compound inhibits the reaction [Tobacco Smoke Pollution results in increased expression of HOTAIR mRNA]] (PMID 31128153)
- [the compound co-treated with TNF protein] results in decreased expression of ICAM1 mRNA (PMID 35724838)
- the compound inhibits the reaction [IL1B protein results in increased expression of ICAM1 protein] (PMID 35724838)
- the compound inhibits the reaction [TNF protein results in increased expression of ICAM1 protein] (PMID 35724838)
- the compound inhibits the reaction [IL1B protein affects the localization of NFKBIA protein] (PMID 35724838)
- the compound inhibits the reaction [IL1B protein affects the localization of RELA protein] (PMID 35724838)
- the compound inhibits the reaction [IL1B protein results in increased expression of TNFAIP3 protein] (PMID 35724838)
- the compound inhibits the reaction [Tobacco Smoke Pollution results in increased secretion of IL6 protein] (PMID 31128153)
- IL6 protein promotes the reaction [the compound inhibits the reaction [Tobacco Smoke Pollution results in increased expression of VIM protein]] (PMID 31128153)
- IL6 protein promotes the reaction [the compound inhibits the reaction [Tobacco Smoke Pollution results in increased phosphorylation of STAT3 protein]] (PMID 31128153)
- IL6 protein promotes the reaction [the compound inhibits the reaction [Tobacco Smoke Pollution results in increased secretion of IL6 protein]] (PMID 31128153)
- the compound results in decreased localization of and results in decreased activity of JUN protein (PMID 19426720)
- [the compound co-treated with KDR protein] inhibits the reaction [VEGFA protein binds to KDR protein] (PMID 24814888)
- the compound inhibits the reaction [VEGFA protein results in increased phosphorylation of KDR protein] (PMID 24814888)
- the compound inhibits the reaction [VEGFA protein results in increased phosphorylation of MAP2K4 protein] (PMID 24814888)
- the compound inhibits the reaction [VEGFA protein results in increased phosphorylation of MAP2K6 protein] (PMID 24814888)
- the compound inhibits the reaction [VEGFA protein results in increased phosphorylation of MAP2K7 protein] (PMID 24814888)
- the compound inhibits the reaction [VEGFA protein results in increased phosphorylation of MAP3K5 protein] (PMID 24814888)
- the compound inhibits the reaction [VEGFA protein results in increased phosphorylation of MAPK1 protein] (PMID 24814888)
- the compound inhibits the reaction [VEGFA protein results in increased phosphorylation of MAPK3 protein] (PMID 24814888)
- the compound results in decreased expression of and results in decreased activity of MMP7 protein (PMID 19426720)
- the compound results in increased expression of and affects the localization of NFE2L2 protein (PMID 35724838)
- the compound inhibits the reaction [TNF protein affects the localization of NFKBIA protein] (PMID 35724838)
- the compound inhibits the reaction [VEGFA protein results in increased phosphorylation of RAF1 protein] (PMID 24814888)
- the compound inhibits the reaction [TNF protein affects the localization of RELA protein] (PMID 35724838)
- the compound results in decreased expression of and results in decreased localization of RELA protein (PMID 35917943)
- pyrrolidine dithiocarbamic acid promotes the reaction [the compound results in decreased expression of and results in decreased localization of RELA protein] (PMID 35917943)
- [the compound co-treated with TNF protein] results in increased expression of SRXN1 mRNA (PMID 35724838)
- the compound inhibits the reaction [Tobacco Smoke Pollution results in increased phosphorylation of STAT3 protein] (PMID 31128153)
- the compound binds to and results in increased activity of TAS2R50 protein (PMID 19817411)
- [the compound co-treated with TNF protein] results in decreased expression of TNFAIP3 mRNA (PMID 35724838)
- the compound inhibits the reaction [TNF protein results in increased expression of TNFAIP3 protein] (PMID 35724838)
- the compound results in increased expression of and results in increased phosphorylation of TP53 protein (PMID 18619950)
- Fluorouracil promotes the reaction [the compound results in increased expression of TP53] (PMID 19097688)
- benzyloxycarbonylleucyl-leucyl-leucine aldehyde inhibits the reaction [the compound results in decreased expression of VEGFA mRNA] (PMID 28651835)
- benzyloxycarbonylleucyl-leucyl-leucine aldehyde inhibits the reaction [the compound results in decreased expression of VEGFA protein] (PMID 28651835)
- pyrazolanthrone inhibits the reaction [the compound results in decreased expression of VEGFA mRNA] (PMID 28651835)
- pyrazolanthrone inhibits the reaction [the compound results in decreased expression of VEGFA protein] (PMID 28651835)
- the compound inhibits the reaction [Tobacco Smoke Pollution results in increased expression of VIM protein] (PMID 31128153)

Effects on cell and tissue processes:
- the compound inhibits the reaction [VEGFA protein results in increased angiogenesis], in Abdomen, Subcutaneous Tissue (PMID 24814888)
- the compound results in decreased angiogenesis, in Liver, Cell Line, Tumor (PMID 24814888)
- the compound promotes the reaction [Cisplatin results in increased apoptotic process], in Colon, Cell Line, Tumor (PMID 15904426)
- the compound promotes the reaction [Doxorubicin results in increased apoptotic process], in Colon, Cell Line, Tumor (PMID 15904426)
- the compound promotes the reaction [Fluorouracil results in increased apoptotic process], in Colon, Cell Line, Tumor (PMID 15904426)
- the compound promotes the reaction [Fluorouracil results in increased apoptotic process], in Hepatocytes, Cell Line, Tumor (PMID 19097688)
- the compound results in increased apoptotic process, in Hepatocytes, Cell Line, Tumor (PMID 19097688)
- CASP8 affects the reaction [the compound promotes the reaction [Fluorouracil results in increased apoptotic process]], in Hepatocytes, Cell Line, Tumor (PMID 19097688)
- CASP8 affects the reaction [Fluorouracil promotes the reaction [the compound results in increased apoptotic process]], in Hepatocytes, Cell Line, Tumor (PMID 19097688)
- Fluorouracil promotes the reaction [the compound results in increased apoptotic process], in Hepatocytes, Cell Line, Tumor (PMID 19097688)
- the compound inhibits the reaction [VEGFA protein results in increased cell migration], in Human Umbilical Vein Endothelial Cells (PMID 24814888)
- the compound inhibits the reaction [VEGFA protein results in increased cell population proliferation], in Human Umbilical Vein Endothelial Cells (PMID 24814888)
- the compound results in decreased cell population proliferation, in Colon, Cell Line, Tumor (PMID 15904426)
- the compound results in decreased cell population proliferation, in Liver, Cell Line, Tumor (PMID 24814888)
- the compound results in increased cGMP metabolic process, in Hybrid Cells, Endothelial Cells, Cell Line (PMID 29165873)
- [the compound results in increased cGMP metabolic process] which results in increased abundance of Cyclic GMP, in Hybrid Cells, Endothelial Cells, Cell Line (PMID 29165873)
- [3,19-(2-bromobenzylidene)the compound results in decreased susceptibility to 3,19-(2-bromobenzylidene)the compound] inhibits the reaction [the compound results in increased negative regulation of cell population proliferation], in HCT116 Cells (PMID 34087331)
- [3,19-(2-bromobenzylidene)the compound results in decreased susceptibility to 3,19-(2-bromobenzylidene)the compound] inhibits the reaction [the compound results in increased negative regulation of cell population proliferation], in PC-3 Cells (PMID 34087331)
- the compound affects negative regulation of cell population proliferation, in Pancreas, Cell Line, Tumor (PMID 23845849)
- the compound results in increased negative regulation of cell population proliferation, in HCT116 Cells (PMID 34087331)
- the compound results in increased negative regulation of cell population proliferation, in PC-3 Cells (PMID 34087331)
- the compound promotes the reaction [Paclitaxel results in increased negative regulation of cellular metabolic process], in Mammary Glands, Human, Cell Line, Tumor (PMID 34000264)
- the compound results in increased negative regulation of cellular metabolic process, in Mammary Glands, Human, Cell Line, Tumor (PMID 34000264)
- the compound results in increased negative regulation of G2/M transition of mitotic cell cycle, in Bone and Bones, Cell Line, Tumor (PMID 35917943)
- the compound promotes the reaction [Gemcitabine results in increased negative regulation of mitotic cell cycle], in Pancreas, Cell Line, Tumor (PMID 23845849)
- the compound results in increased negative regulation of mitotic cell cycle, in Pancreas, Cell Line, Tumor (PMID 23845849)
- Gemcitabine promotes the reaction [the compound results in increased negative regulation of mitotic cell cycle], in Pancreas, Cell Line, Tumor (PMID 23845849)
- the compound results in increased negative regulation of reactive oxygen species biosynthetic process, in Hepatic Stellate Cells, Cell Line (PMID 29355602)
- [3,19-(2-bromobenzylidene)the compound results in increased negative regulation of response to drug] which results in decreased susceptibility to the compound, in HCT116 Cells (PMID 34087331)
- the compound affects positive regulation of apoptotic process, in Pancreas, Cell Line, Tumor (PMID 23845849)
- the compound promotes the reaction [Cisplatin results in increased positive regulation of apoptotic process], in Colon, Cell Line, Tumor (PMID 24563380)
- the compound promotes the reaction [Gemcitabine affects positive regulation of apoptotic process], in Pancreas, Cell Line, Tumor (PMID 23845849)
- the compound results in increased positive regulation of apoptotic process, in Hep G2 Cells (PMID 35724838)
- the compound results in increased positive regulation of apoptotic process, in Bone and Bones, Cell Line, Tumor (PMID 35917943)
- BAX protein affects the reaction [the compound promotes the reaction [Cisplatin results in increased positive regulation of apoptotic process]], in Colon, Cell Line, Tumor (PMID 24563380)
- FASLG protein affects the reaction [the compound promotes the reaction [Cisplatin results in increased positive regulation of apoptotic process]], in Colon, Cell Line, Tumor (PMID 24563380)
- Gemcitabine promotes the reaction [the compound affects positive regulation of apoptotic process], in Pancreas, Cell Line, Tumor (PMID 23845849)
- IL1B protein inhibits the reaction [the compound results in increased positive regulation of apoptotic process], in Hep G2 Cells (PMID 35724838)
- TNF protein inhibits the reaction [the compound results in increased positive regulation of apoptotic process], in Hep G2 Cells (PMID 35724838)
- 2-(4-morpholinyl)-8-phenyl-4H-1-benzopyran-4-one promotes the reaction [the compound results in decreased positive regulation of cell migration], in Bone and Bones, Cell Line, Tumor (PMID 35917943)
- the compound results in decreased positive regulation of cell migration, in Bone and Bones, Cell Line, Tumor (PMID 35917943)
- KYA1797K promotes the reaction [the compound results in decreased positive regulation of cell migration], in Bone and Bones, Cell Line, Tumor (PMID 35917943)
- pyrrolidine dithiocarbamic acid promotes the reaction [the compound results in decreased positive regulation of cell migration], in Bone and Bones, Cell Line, Tumor (PMID 35917943)
- 2-(4-morpholinyl)-8-phenyl-4H-1-benzopyran-4-one promotes the reaction [the compound results in decreased positive regulation of cell population proliferation], in Bone and Bones, Cell Line, Tumor (PMID 35917943)
- the compound results in decreased positive regulation of cell population proliferation, in Bone and Bones, Cell Line, Tumor (PMID 35917943)
- KYA1797K promotes the reaction [the compound results in decreased positive regulation of cell population proliferation], in Bone and Bones, Cell Line, Tumor (PMID 35917943)
- pyrrolidine dithiocarbamic acid promotes the reaction [the compound results in decreased positive regulation of cell population proliferation], in Bone and Bones, Cell Line, Tumor (PMID 35917943)
- [Paclitaxel co-treated with the compound] results in increased positive regulation of cytolysis, in Mammary Glands, Human, Cell Line, Tumor (PMID 34000264)
- the compound inhibits the reaction [Tobacco Smoke Pollution results in increased positive regulation of epithelial to mesenchymal transition], in Respiratory Mucosa, Cell Line, Transformed (PMID 31128153)
- IL6 protein promotes the reaction [the compound inhibits the reaction [Tobacco Smoke Pollution results in increased positive regulation of epithelial to mesenchymal transition]], in Respiratory Mucosa, Cell Line, Transformed (PMID 31128153)
- the compound results in increased positive regulation of necrotic cell death, in Hep G2 Cells (PMID 35724838)
- IL1B protein inhibits the reaction [the compound results in increased positive regulation of necrotic cell death], in Hep G2 Cells (PMID 35724838)
- TNF protein inhibits the reaction [the compound results in increased positive regulation of necrotic cell death], in Hep G2 Cells (PMID 35724838)
- the compound inhibits the reaction [cobaltous chloride results in increased positive regulation of p38MAPK cascade], in Hybrid Cells, Endothelial Cells, Cell Line (PMID 29165873)
- DUSP10 protein promotes the reaction [the compound inhibits the reaction [cobaltous chloride results in increased positive regulation of p38MAPK cascade]], in Hybrid Cells, Endothelial Cells, Cell Line (PMID 29165873)
- Vanadates inhibits the reaction [the compound inhibits the reaction [cobaltous chloride results in increased positive regulation of p38MAPK cascade]], in Hybrid Cells, Endothelial Cells, Cell Line (PMID 29165873)
- the compound results in increased positive regulation of protein import into nucleus, in Hepatic Stellate Cells, Cell Line (PMID 29355602)
- [the compound results in increased positive regulation of protein import into nucleus] which affects the localization of NFE2L2 protein, in Hepatic Stellate Cells, Cell Line (PMID 29355602)
- the compound results in increased positive regulation of protein localization to nucleus, in Hep G2 Cells (PMID 35724838)
- [the compound results in increased positive regulation of protein localization to nucleus] which affects the localization of NFE2L2 protein, in Hep G2 Cells (PMID 35724838)
- the compound inhibits the reaction [cobaltous chloride results in increased positive regulation of reactive oxygen species biosynthetic process], in Hybrid Cells, Endothelial Cells, Cell Line (PMID 29165873)
- the compound inhibits the reaction [cobaltous chloride results in increased reactive oxygen species biosynthetic process], in Human Umbilical Vein Endothelial Cells (PMID 27297870)
- the compound results in decreased regulation of mitochondrial membrane potential, in Hepatocytes, Cell Line, Tumor (PMID 19097688)
- CASP8 affects the reaction [the compound promotes the reaction [Fluorouracil results in decreased regulation of mitochondrial membrane potential]], in Hepatocytes, Cell Line, Tumor (PMID 19097688)
- CASP8 affects the reaction [Fluorouracil promotes the reaction [the compound results in decreased regulation of mitochondrial membrane potential]], in Hepatocytes, Cell Line, Tumor (PMID 19097688)
- Fluorouracil promotes the reaction [the compound results in decreased regulation of mitochondrial membrane potential], in Hepatocytes, Cell Line, Tumor (PMID 19097688)
- the compound affects regulation of protein kinase B signaling, in Pancreas, Cell Line, Tumor (PMID 23845849)

Compound: andrographolide (MeSH C030419)
